HDHD5-AS1 (Homo sapiens): relations recorded in Comparative Toxicogenomics Database

HDHD5-AS1 is affected by rotenone [PMID 29955902]; silicon dioxide [PMID 25895662].